# rrsH-ileV-alaV-rrlH-rrfH

Organism: Escherichia coli K-12 MG1655
Source: RegulonDB 14.5
Location: 223771-228875, forward strand
Promoter sequences: the transcription start is the capital letter

Genes in order:
1. rrsH (b0201): 16S ribosomal RNA
2. ileV (b0202): tRNA-Ile(GAU)
3. alaV (b0203): tRNA-Ala(UGC)
4. rrlH (b0204): 23S ribosomal RNA
5. rrfH (b0205): 5S ribosomal RNA

Transcription units:
- rrsH, ileV, alaV, rrlH, rrfH, from promoter rrsHp1 (sigma70), start -286 from rrsH, sequence tgaaataaaaatgcatttttccgcttgtcttcctgagccgactccctataatgcgcctccAtcgacacggcggatgtgaat; activated by NhaR-Na+, Fis; repressed by ppGpp, DksA, DksA-ppGpp. Weak evidence, PMID 12504278, 14526030, 15568992, 15686546, 15590778, 2434021, 8531889, 7517053, 35552441.
- rrsH, ileV, alaV, rrlH, rrfH, from promoter rrsHp2 (sigma70), start -178 from rrsH, sequence gaagagaaaaatcctgaaattcagggttgactctgaaagaggaaagcgtaatatacgccaCctcgcgacagtgagctgaaa; activated by NhaR-Na+. Weak evidence, PMID 12504278, 14526030, 15568992, 15686546, 15590778, 2434021, 8531889, 7517053, 35552441.
- rrlH, rrfH, from promoter rrlHp. Weak evidence, PMID 31964733.
- rrsH, ileV, alaV, rrlH, rrfH, from promoter rrsHp (sigma32), start -286 from rrsH, sequence tgaaataaaaatgcatttttccgcttgtcttcctgagccgactccctataatgcgcctccAtcgacacggcggatgtgaat; activated by Fis; repressed by DksA-ppGpp, DksA, ppGpp, H-NS, Lrp-L-leucine. Weak evidence, PMID 12504278, 14526030, 15568992, 15686546, 15590778, 2434021, 8531889, 7517053, 35552441.
